Pathway: ADP-L-glycero-beta-D-manno-heptose biosynthesis
Organism: Shewanella frigidimarina (strain NCIMB 400)

Class: Nucleotide-sugar biosynthesis

Sub-pathway: ADP-L-glycero-beta-D-manno-heptose from D-glycero-beta-D-manno-heptose 7-phosphate
Step 1 of 4: Bifunctional protein HldE, gene hldE (Sfri_3200), UniProt Q07Y78, EC 2.7.1.167, 2.7.7.70
  D-glycero-beta-D-manno-heptose 7-phosphate + ATP = D-glycero-beta-D-manno-heptose 1,7-bisphosphate + ADP + H(+) [RHEA:27473]
  D-glycero-beta-D-manno-heptose 1-phosphate + ATP + H(+) = ADP-D-glycero-beta-D-manno-heptose + diphosphate [RHEA:27465]
  Evidence for the pathway: by sequence model
Step 3 of 4: Bifunctional protein HldE, gene hldE (Sfri_3200), UniProt Q07Y78, EC 2.7.1.167, 2.7.7.70
  D-glycero-beta-D-manno-heptose 7-phosphate + ATP = D-glycero-beta-D-manno-heptose 1,7-bisphosphate + ADP + H(+) [RHEA:27473]
  D-glycero-beta-D-manno-heptose 1-phosphate + ATP + H(+) = ADP-D-glycero-beta-D-manno-heptose + diphosphate [RHEA:27465]
  Function: Catalyzes the phosphorylation of D-glycero-D-manno-heptose 7-phosphate at the C-1 position to selectively form D-glycero-beta-D-manno-heptose-1,7-bisphosphate.
  Function: Catalyzes the ADP transfer from ATP to D-glycero-beta-D-manno-heptose 1-phosphate, yielding ADP-D-glycero-beta-D-manno-heptose.
  Evidence for the pathway: by sequence model
Step 4 of 4: ADP-L-glycero-D-manno-heptose-6-epimerase, gene hldD (Sfri_3929), UniProt Q07W60, EC 5.1.3.20
  ADP-D-glycero-beta-D-manno-heptose = ADP-L-glycero-beta-D-manno-heptose [RHEA:17577]
  Cofactors: NADP(+)
  Evidence for the pathway: by sequence model
